Regulon: LtbR regulon
Organism: Bifidobacterium animalis subsp. lactis AD011
Source: RegPrecise 3
Regulator type: Transcription factor
Regulation mode: repressor
Size: 3 genes in 2 operons
Method: comparative genomics reconstruction; positions are relative to the first gene's start codon
Biological process: Leucine biosynthesis
Regulator family: IclR
Regulator locus tag: BLA_0228
Regulog: LtbR - Bifidobacteriaceae

Regulated operons:
Operon leuC-leuD
  Sites: CATCTCAGTATTCGAAACG at -282 (score 4.9); CATCTCGCATTCTGACATA at -146 (score 5.3)
  leuC (BLA_0229): 3-isopropylmalate dehydratase large subunit (EC 4.2.1.33)
  leuD (BLA_0230): 3-isopropylmalate dehydratase small subunit (EC 4.2.1.33)
Operon ltbR
  Sites: TATGTCAGAATGCGAGATG at -168 (score 5.3); CGTTTCGAATACTGAGATG at -32 (score 4.9)
  ltbR (BLA_0228): Leucine biosynthesis transcriptional regulator LtbR, IclR family
